Valinomycin
Oryctolagus cuniculus, Comparative Toxicogenomics Database, MeSH D014634

Effects on cell and tissue processes:
- Valinomycin results in decreased manganese ion transmembrane transport, in Reticulocytes, Cells, Cultured (PMID 8735697)
- Valinomycin results in decreased manganese ion transmembrane transport, in Erythrocytes, Cells, Cultured (PMID 8735697)
